HNF4A: innate immunity interactions
Curated in InnateDB. Organism: Homo sapiens.

AQP3 interacts with HNF4A (physical association; AQP3 dna). chromatin immunoprecipitation assays, hepatocyte, liver, PMID 14988562
CYB5A interacts with HNF4A (physical association; CYB5A dna). chromatin immunoprecipitation assays, hepatocyte, liver, PMID 14988562
HAL interacts with HNF4A (physical association; HAL dna). chromatin immunoprecipitation assays, hepatocyte, liver, PMID 14988562
HNF4A interacts with HABP2 (physical association; HABP2 dna). chromatin immunoprecipitation assays, hepatocyte, liver, PMID 14988562
HNF4A interacts with PCK1 (physical association; PCK1 dna). chromatin immunoprecipitation assays, hepatocyte, liver, PMID 14988562
HNF4A interacts with SLC2A9 (physical association; SLC2A9 dna). chromatin immunoprecipitation assay, kidney, PMID 25209865
HSD17B2 interacts with HNF4A (physical association; HSD17B2 dna). chromatin immunoprecipitation assays, hepatocyte, liver, PMID 14988562
PAX8 interacts with HNF4A (physical association; PAX8 dna). chromatin immunoprecipitation assays, hepatocyte, liver, PMID 14988562
RBP5 interacts with HNF4A (physical association; RBP5 dna). chromatin immunoprecipitation assays, hepatocyte, liver, PMID 14988562
SEBOX interacts with HNF4A (physical association; SEBOX dna). chromatin immunoprecipitation assays, hepatocyte, liver, PMID 14988562
SERPINA1 interacts with HNF4A (physical association; SERPINA1 dna). unspecified method, PMID 15615695; chromatin immunoprecipitation assays, hepatocyte, liver, PMID 14988562
SLC37A4 interacts with HNF4A (physical association; SLC37A4 dna). chromatin immunoprecipitation assays, hepatocyte, liver, PMID 14988562
ZBED3 interacts with HNF4A (physical association; ZBED3 dna). chromatin immunoprecipitation assays, hepatocyte, liver, PMID 14988562